Relations of Homo sapiens LINC01386 in Comparative Toxicogenomics Database, through Pathway Commons

LINC01386 is affected by sodium arsenite [PMID 29301061].